Possible Homo sapiens genes, matched automatically to the figure's text: TNF, TGFA, IL6, CSF2, IL3RA, IL2, VEGFB, CCR6, INHBA, OSM, INHBB, CCR4, FLT4, INHBE, HGF, LIF, KIT, LIFR, LTA, BMP2, LTBR, LTB, FAS, CCL23, CSF3R, CSF3, CD4, LEP, LEPR, IL21, CCR3, TSLP, IL24, EDA, EDAR, IL21R, MPL, TPO

Caption: Blue nodes represent candidate disease genes, and the yellow ones represent known disease genes.
Paper: Predicting Candidate Genes Based on Combined Network Topological Features: A Case Study in Coronary Artery Disease. Liangcai Zhang, et al. PLoS One. 2012;7(6):e39542. PMC3382204, Figure 5
Pathway figure: Predicting Candidate Genes Based on Combined Network Topological Features: A Case Study in Coronary Artery Disease
